Target: PRKAA1+PRKAA2
Organism: Homo sapiens
Identifier: complex of P54646_Q13131

Regulation collected from pathway and interaction resources:
1. Signalling regulators without a cited paper, each activates PRKAA1+PRKAA2: STK11+STRADA+STRADB [KEGG-MEDICUS]

Intercellular roles and location: intracellular, receptor